Curated chemical-gene interactions, Comparative Toxicogenomics Database
Organism: Rattus norvegicus

The compound results in decreased expression of protein:
- Bcl2, Ccnd1, Cdk2, Cdk4, Rb1 (PMID 18683188)

The compound results in increased expression of protein:
- Bax, Tp53 (PMID 18683188)
- Cyp1a1 (PMID 16841312)

The compound results in increased cleavage of protein:
- Casp8, Casp9 (PMID 18683188)

The compound results in increased phosphorylation of protein:
- Rb1, Tp53 (PMID 18683188)

The compound results in increased activity of protein:
- Ahr (PMID 16841312)

The compound affects the localization of protein:
- Cycs (PMID 18683188)

Interactions in context:
- 6-hydroxy-2,5,7,8-tetramethylchroman-2-carboxylic acid inhibits the reaction [the compound results in increased expression of BAX protein] (PMID 18683188)
- Ascorbic Acid inhibits the reaction [the compound results in increased expression of BAX protein] (PMID 18683188)
- pifithrin inhibits the reaction [the compound results in increased expression of BAX protein] (PMID 18683188)
- 6-hydroxy-2,5,7,8-tetramethylchroman-2-carboxylic acid inhibits the reaction [the compound results in decreased expression of BCL2 protein] (PMID 18683188)
- Ascorbic Acid inhibits the reaction [the compound results in decreased expression of BCL2 protein] (PMID 18683188)
- the compound results in increased cleavage of and results in increased activity of CASP3 protein (PMID 18683188)
- pifithrin inhibits the reaction [the compound results in increased cleavage of CASP9 protein] (PMID 18683188)
- pifithrin inhibits the reaction [the compound results in decreased expression of RB1 protein] (PMID 18683188)

Compound: Humic Substances (MeSH D006812)
